SGT2 (SGD:S000005533)
GO-CAM causal activity model. Organism: Saccharomyces cerevisiae S288C.

Annotated activities:
- SGT2 has Hsp70 protein binding [PMID 21832041]
- SGT2 has Hsp90 protein binding [PMID 17441508, PMID 21832041]
- SGT2 has heat shock protein binding [PMID 17441508, PMID 21832041]
- SGT2 has molecular adaptor activity [PMID 20850366]
- SGT2 acts in post-translational protein targeting to endoplasmic reticulum membrane [PMID 20850366]
- SGT2 acts in response to heat [PMID 12482202]
Other statements:
- SGT2 (located in cytoplasm) [PMID 22842922]
- SGT2 (part of TRC complex) [PMID 20850366]